Myxol
KEGG compound C15919

Properties:
Formula: C40H56O3
Exact mass: 584.4229
Mol weight: 584.87

Reactions:
gamma-Carotene <=> Myxol (R07548)
Myxol <=> 4-Ketomyxol (R07549)
Myxol <=> 4-Hydroxymyxol (R07550)

Classification:
Lipids > PR  Prenol lipids > PR01 Isoprenoids > PR0107 C40 isoprenoids (tetraterpenes)

Cross-references:
PubChem: 47205237
ChEBI: 80177
LIPIDMAPS: LMPR01070183
NIKKAJI: J670.931A
